Reaction: AH2 (MNXM1102421) + sulfoacetaldehyde (MNXM434) = 2-hydroxyethane-1-sulfonate (MNXM1630) + A (MNXM35)
Not balanced or not checked.

The same reaction in each source database:
- ModelSEED: Sulfoacetaldehyde + AH2 = Isethionate + A

Names: isethionate:NADP+ oxidoreductase; R02600; isfD (gene name); sulfoacetaldehyde reductase; sulfoacetaldehyde reductase (NADPH)
EC numbers: 1.1.1.313 (sulfoacetaldehyde reductase (NADPH))
Source identifiers: ModelSEED rxn06187
MetaNetX MNXR135174
